Siderophore biosynthesis in Zymoseptoria tritici (strain CBS 115943 / IPO323) (Speckled leaf blotch fungus) (Septoria tritici)

Class: Siderophore biosynthesis

Member: Hydroxymethylglutaryl-CoA synthase MYCGRDRAFT_54740, gene ERG13, UniProt F9X3D9, EC 2.3.3.10
  acetoacetyl-CoA + acetyl-CoA + H2O => (3S)-3-hydroxy-3-methylglutaryl-CoA + CoA + H(+) [RHEA:10188]
  Evidence for the pathway: curator inference (PMID:28818040)
Member: Enoyl-CoA isomerase/hydratase MYCGRDRAFT_76805, gene MYCGRDRAFT_76805, UniProt F9XMX6, EC 4.2.1.17
  a (3S)-3-hydroxyacyl-CoA => a (2E)-enoyl-CoA + H2O [RHEA:16105]
  a 4-saturated-(3S)-3-hydroxyacyl-CoA => a (3E)-enoyl-CoA + H2O [RHEA:20724]
  Evidence for the pathway: curator inference (PMID:28818040)
Member: Acyltransferase MYCGRDRAFT_85486, gene MYCGRDRAFT_85486, UniProt F9X9V2, EC 2.3.-.-
  Function: Acyltransferase; part of the gene cluster 14 that mediates the biosynthesis of a ferrichrome A-like siderophore which may contribute to organismal virulence (Probable). The first step of siderophore biosynthesis is performed by the HMG-CoA synthase (HMGS) MYCGRDRAFT_54740 which catalyzes the generation of HMG-CoA and CoA using acetoacetyl-CoA and acetyl-CoA as substrates (By similarity). The enoyl-CoA isomerase/hydratase MYCGRDRAFT_76805 then catalyzes the conversion of HMG-CoA to methylglutaconyl-CoA (By similarity). The acyltransferase MYCGRDRAFT_85486 then fuses methylglutaconyl-CoA with hydroxyornithine to yield methylglutaconyl hydroxyornithine (By similarity). Methylglutaconyl hydroxyornithine is then available for use by the nonribosomal peptide synthetase NRPS2 to generate the ferrichrome A-like siderophore (By similarity).
  Evidence for the pathway: curator inference (PMID:28818040)
Member: Nonribosomal peptide synthetase 2, gene NRPS2, UniProt F9X9V1, EC 6.3.2.-
  Function: Nonribosomal peptide synthetase; part of the gene cluster 14 that mediates the biosynthesis of a ferrichrome A-like siderophore which may contribute to organismal virulence (Probable). The first step of siderophore biosynthesis is performed by the HMG-CoA synthase (HMGS) MYCGRDRAFT_54740 which catalyzes the generation of HMG-CoA and CoA using acetoacetyl-CoA and acetyl-CoA as substrates (By similarity). The enoyl-CoA isomerase/hydratase MYCGRDRAFT_76805 then catalyzes the conversion of HMG-CoA to methylglutaconyl-CoA (By similarity). The acyltransferase MYCGRDRAFT_85486 then fuses methylglutaconyl-CoA with hydroxyornithine to yield methylglutaconyl hydroxyornithine (By similarity). Methylglutaconyl hydroxyornithine is then available for use by the nonribosomal peptide synthetase NRPS2 to generate the ferrichrome A-like siderophore (By similarity).
  Evidence for the pathway: curator inference (PMID:28818040)
